Ortholog: abhydrolase domain-containing protein 11
KEGG ortholog K13703
Symbol: ABHD11

Diseases:
* Williams-Beuren syndrome (H01439)

Functional classification:
* KEGG Orthology (KO) > Brite Hierarchies > Protein families: metabolism > Peptidases and inhibitors
* Peptidases and inhibitors > Serine peptidases > Family S33

Genes in model organisms:
* Homo sapiens (human): ABHD11
* Mus musculus (house mouse): Abhd11
* Rattus norvegicus (rat): Abhd11
* Danio rerio (zebrafish): abhd11

References:
* Wiedl T et al. Activity-based proteomics: identification of ABHD11 and ESD activities as potential biomarkers for human lung adenocarcinoma. J Proteomics 74:1884-94 (2011) doi:10.1016/j.jprot.2011.04.030
